A lipid-related gene of Drosophila melanogaster (LIPID MAPS Proteome Database).

GO function: basic amino acid transmembrane transporter activity (IDA)
GO process: amino acid transport (IDA); basic amino acid transport (IDA); defense response to Gram-negative bacterium (IMP); growth (IMP); lipid metabolic process (IMP); negative regulation of innate immune response (IMP)
GO component: integral component of membrane (IEA)
Domains: Amino acid/polyamine transporter I; CAT_C

Together, these records describe slif, slimfast (Drosophila melanogaster).